Target: CRACD
Organism: Homo sapiens
Identifier: Q6ZU35
Protein name: Capping protein-inhibiting regulator of actin dynamics

Regulation collected from pathway and interaction resources:
- AR (Androgen receptor) regulates transcription of CRACD [HTRIdb; PMID 20610535]

Intercellular roles and location: intracellular